# 4-hydroxybenzoate,NADH:oxygen oxidoreductase (1-hydroxylating, decarboxylating)
KEGG reaction R01297

Equation
4-Hydroxybenzoate + Oxygen + NADH + H+ <=> Hydroquinone + CO2 + NAD+ + H2O

Compounds
- H2O (C00001, H2O)
- NAD+ (C00003, C21H28N7O14P2)
- NADH (C00004, C21H29N7O14P2)
- Oxygen (C00007, O2)
- CO2 (C00011, CO2)
- H+ (C00080, H)
- 4-Hydroxybenzoate (C00156, C7H6O3)
- Hydroquinone (C00530, C6H6O2)

Substrate-product pairs
- NAD+ / NADH (RC00001)
- 4-Hydroxybenzoate / Hydroquinone (RC00115)

Pathways
- Benzoate degradation (map00362)
- Microbial metabolism in diverse environments (map01120)

Enzymes
- 4-hydroxybenzoate 1-hydroxylase (EC 1.14.13.64)

Comment
- NADPH (see R01299)

Cross-references
- RHEA: 16392
